Pathway figure: Putative molecular pathway through which deregulated GSK3B promotes tumor cell migration and invasion
Paper: Glycogen synthase kinase‐3β is a pivotal mediator of cancer invasion and resistance to therapy. Takahiro Domoto, et al. Cancer Sci. 2016 Oct;107(10):1363-1372. PMC5084660, F2

Caption: Putative molecular pathway through which deregulated GSK3β promotes tumor cell migration and invasion. The exact molecular pathway by which GSK3β mediates the activation of FAK (open arrow) remains to be determined. FAK, focal adhesion kinase; GDP, guanosine diphosphate; GEF, guanine nucleotide exchange factor; GSK3β, glycogen synthase kinase 3β; GTP, guanosine triphosphate; JNK, c‐Jun N‐terminal kinase; MMP, matrix metalloproteinase; MT1‐MMP, membrane type 1‐MMP; circled P, phosphorylation.
